Automatic matches of the figure's words to Homo sapiens gene names (unchecked): LBP, CD14, TLR4, NLRP3, TLR2, NOD1, MYD88

Caption: Interactions between pattern recognition receptors (PPRs) and microbe-associated molecular patterns (MAMPs) of K. pneumoniae. Infection of the mammary gland by K. pneumoniae is accompanied by an inflammatory response, in which the pattern recognition receptors NOD1, TLR2 and TLR4 mediate signal transduction and collectively induce the production of cytokines and chemokines via the NF-κB signaling pathway. Created with Figdraw.com. Author: [Wenhui Li], (accessed on 30 December 2025)
Paper: Prevalence, Virulence, and Pathogenic Mechanisms of Mastitis-Associated Klebsiella pneumoniae in Herds and Phage-Based Control Strategies. Wenhui Li, et al. Vet Sci. 2026 Apr;13(4). PMC13120024, F2
Pathway figure: Interactions between pattern recognition receptors (PPRs) and microbe-associated molecular patterns (MAMPs) of K
